Pathway figure: Metabolomic Analysis Reveals the Mechanisms of Hepatotoxicity Induced by Aflatoxin M1 and Ochratoxin A
Paper: PMC8880135
